Effect of Rhodiola extract on the eicosanoids signaling pathway
Evolution of the adaptogenic concept from traditional use to medical systems: Pharmacology of stress‐ and aging‐related diseases. Alexander G. Panossian, et al. Med Res Rev. 2021 Jan;41(1):630-703. PMC7756641, F7

Effect of Rhodiola extract on the eicosanoids signaling pathway. Upregulated genes are shown in red color, while downregulated genes—in green color [Color figure can be viewed at wileyonlinelibrary.com]
